MNXR167830: pikromycin synthase

Reaction: 4 oxidized [2Fe-2S]-[ferredoxin] + novapikromycin + 2 H2O = 4 reduced [2Fe-2S]-[ferredoxin] + 2 O2 + narbomycin
Not balanced or not checked.
Compounds:
- oxidized [2Fe-2S]-[ferredoxin] (MNXM1089881; rheaG:10000)
- novapikromycin (MNXM146300; chebi:77351), C28H48NO9, charge 1, SMILES C[C@H]1C(=O)O[C@H]([C@@H](C)O)[C@@](C)(O)/C=C/C(=O)[C@H](C)C[C@H](C)[C@H](O[C@@H]2O[C@H](C)C[C@H]([NH+](C)C)[C@H]2O)[C@@H](C)C1=O
- H2O (WATER; mnx:WATER), H2O, charge 0, SMILES [H]O[H]
- reduced [2Fe-2S]-[ferredoxin] (MNXM1089882; rheaG:10001)
- O2 (MNXM735438; chebi:15379), O2, charge 0, SMILES O=O
- narbomycin (MNXM739111; chebi:76801), C28H48NO7, charge 1, SMILES CC[C@H]1OC(=O)[C@H](C)C(=O)[C@H](C)[C@@H](O[C@@H]2O[C@H](C)C[C@H]([NH+](C)C)[C@H]2O)[C@@H](C)C[C@@H](C)C(=O)/C=C/[C@H]1C
EC numbers: 1.14.15.33 (pikromycin synthase)

The same reaction in each source database:
- Rhea 40535: narbomycin + 4 reduced [2Fe-2S]-[ferredoxin] + 2 O2 + 4 H(+) = novapikromycin + 4 oxidized [2Fe-2S]-[ferredoxin] + 2 H2O
